Organism: Saccharomyces cerevisiae S288C
Source: Saccharomyces Genome Database

Targets (150):
- PMT2 (YAL023C), dolichyl-phosphate-mannose-protein mannosyltransferase PMT2: chromatin immunoprecipitation-chip, cellular response to heat
- RFA1 (YAR007C), replication factor A subunit protein RFA1: chromatin immunoprecipitation-chip, cellular response to heat
- ERD2 (YBL040C), Erd2p: chromatin immunoprecipitation-chip, cellular response to heat
- ECM13 (YBL043W), Ecm13p: chromatin immunoprecipitation-chip, cellular response to heat
- PTC3 (YBL056W), type 2C protein phosphatase PTC3: chromatin immunoprecipitation-chip, cellular response to heat
- CMC2 (YBL059C-A), Cmc2p: chromatin immunoprecipitation-chip, cellular response to heat
- IAI11 (YBL059W), Iai11p: chromatin immunoprecipitation-chip, cellular response to heat
- SFT2 (YBL102W), Sft2p: chromatin immunoprecipitation-chip, cellular response to heat
- SCO1 (YBR037C), Cu-binding protein SCO1: chromatin immunoprecipitation-chip, cellular response to heat
- RFS1 (YBR052C), flavodoxin-like fold family protein: chromatin immunoprecipitation-chip, cellular response to heat
- YBR085C-A, uncharacterized protein: chromatin immunoprecipitation-chip, cellular response to heat
- EXO84 (YBR102C), exocyst subunit EXO84: chromatin immunoprecipitation-chip, cellular response to heat
- SND3 (YBR106W), Snd3p: chromatin immunoprecipitation-chip, cellular response to heat
- FZO1 (YBR179C), mitofusin: chromatin immunoprecipitation-chip, cellular response to heat
- ATG12 (YBR217W), Atg12p: chromatin immunoprecipitation-chip, cellular response to heat
- SPO23 (YBR250W), Spo23p: chromatin immunoprecipitation-chip, cellular response to heat
- SAF1 (YBR280C), SCF ubiquitin ligase complex subunit SAF1: chromatin immunoprecipitation-chip, cellular response to heat
- RBK1 (YCR036W), putative ribokinase: chromatin immunoprecipitation-chip, cellular response to heat
- PTC6 (YCR079W), type 2C protein phosphatase PTC6: chromatin immunoprecipitation-chip, cellular response to heat
- CDC39 (YCR093W), CCR4-NOT core subunit CDC39: chromatin immunoprecipitation-chip, cellular response to heat
- NPC2 (YDL046W), sterol transporter: chromatin immunoprecipitation-chip, cellular response to heat
- YET3 (YDL072C), Yet3p: chromatin immunoprecipitation-chip, cellular response to heat
- TRM3 (YDL112W), tRNA (guanosine(18)-2'-O)-methyltransferase: chromatin immunoprecipitation-chip, cellular response to heat
- ATG20 (YDL113C), Atg20p: chromatin immunoprecipitation-chip, cellular response to heat
- STF1 (YDL130W-A), ATPase-binding protein: chromatin immunoprecipitation-chip, cellular response to heat
- RPN5 (YDL147W), proteasome regulatory particle lid subunit RPN5: chromatin immunoprecipitation-chip, cellular response to heat
- NTH1 (YDR001C), alpha,alpha-trehalase NTH1: chromatin immunoprecipitation-chip, cellular response to heat
- YRB1 (YDR002W), Ran GTPase-binding protein YRB1: chromatin immunoprecipitation-chip, cellular response to heat
- CPR1 (YDR155C), peptidylprolyl isomerase CPR1: chromatin immunoprecipitation-chip, cellular response to heat
- HSP42 (YDR171W), heat shock protein HSP42: chromatin immunoprecipitation-chip, cellular response to heat
- HMO1 (YDR174W), Hmo1p: chromatin immunoprecipitation-chip, cellular response to heat
- SDH4 (YDR178W), succinate dehydrogenase membrane anchor subunit SDH4: chromatin immunoprecipitation-chip, cellular response to heat
- MRPL7 (YDR237W), mitochondrial 54S ribosomal protein uL5m MRPL7: chromatin immunoprecipitation-chip, cellular response to heat
- YDR246W-A, uncharacterized protein: chromatin immunoprecipitation-chip, cellular response to heat
- YCG1 (YDR325W), condensin subunit YCG1: chromatin immunoprecipitation-chip, cellular response to heat
- TRR1 (YDR353W), thioredoxin-disulfide reductase TRR1: chromatin immunoprecipitation-chip, cellular response to heat
- RPT3 (YDR394W), proteasome regulatory particle base subunit RPT3: chromatin immunoprecipitation-chip, cellular response to heat
- NCB2 (YDR397C), negative cofactor 2 transcription regulator complex subunit NCB2: chromatin immunoprecipitation-chip, cellular response to heat
- VPS52 (YDR484W), Vps52p: chromatin immunoprecipitation-chip, cellular response to heat
- SMT3 (YDR510W), SUMO family protein SMT3: chromatin immunoprecipitation-chip, cellular response to heat
- PXP1 (YEL020C), putative indolepyruvate decarboxylase family protein: chromatin immunoprecipitation-chip, cellular response to heat
- IES6 (YEL044W), Ies6p: chromatin immunoprecipitation-chip, cellular response to heat
- DLD3 (YEL071W), D-lactate dehydrogenase: chromatin immunoprecipitation-chip, cellular response to heat
- GPA2 (YER020W), guanine nucleotide-binding protein subunit alpha: chromatin immunoprecipitation-chip, cellular response to heat
- PET117 (YER058W), Pet117p: chromatin immunoprecipitation-chip, cellular response to heat
- PUP3 (YER094C), proteasome core particle subunit beta 3: chromatin immunoprecipitation-chip, cellular response to heat
- RAD51 (YER095W), recombinase RAD51: chromatin immunoprecipitation-chip, cellular response to heat
- GLO3 (YER122C), ADP-ribosylation factor GTPase-activating protein: chromatin immunoprecipitation-chip, cellular response to heat
- ADK2 (YER170W), adenylate kinase ADK2: chromatin immunoprecipitation-chip, cellular response to heat
- YPI1 (YFR003C), type 1 protein phosphatase-activating protein YPI1: chromatin immunoprecipitation-chip, cellular response to heat
- RPN12 (YFR052W), proteasome regulatory particle lid subunit RPN12: chromatin immunoprecipitation-chip, cellular response to heat
- CDH1 (YGL003C), Cdh1p: chromatin immunoprecipitation-chip, cellular response to heat
- HUL5 (YGL141W), ubiquitin-ubiquitin ligase HUL5: chromatin immunoprecipitation-chip, cellular response to heat
- NUP49 (YGL172W), FG-nucleoporin NUP49: chromatin immunoprecipitation-chip, cellular response to heat
- SDT1 (YGL224C), nucleotidase: chromatin immunoprecipitation-chip, cellular response to heat
- PEF1 (YGR058W), Pef1p: chromatin immunoprecipitation-chip, cellular response to heat
- MRPL25 (YGR076C), mitochondrial 54S ribosomal protein mL59 MRPL25: chromatin immunoprecipitation-chip, cellular response to heat
- YGR109W-B, gag-pol fusion protein: chromatin immunoprecipitation-chip, cellular response to heat
- CYS4 (YGR155W), cystathionine beta-synthase CYS4: chromatin immunoprecipitation-chip, cellular response to heat
- PDX1 (YGR193C), Pdx1p: chromatin immunoprecipitation-chip, cellular response to heat
- YPP1 (YGR198W), Ypp1p: chromatin immunoprecipitation-chip, cellular response to heat
- YGR204C-A, uncharacterized protein: chromatin immunoprecipitation-chip, cellular response to heat
- ADE3 (YGR204W), trifunctional formate-tetrahydrofolate ligase/methenyltetrahydrofolate cyclohydrolase/methylenetetrahydrofolate dehydrogenase ADE3: chromatin immunoprecipitation-chip, cellular response to heat
- SER2 (YGR208W), phosphoserine phosphatase: chromatin immunoprecipitation-chip, cellular response to heat
- RPS0A (YGR214W), 40S ribosomal protein uS2 RPS0A: chromatin immunoprecipitation-chip, cellular response to heat
- MRPL9 (YGR220C), mitochondrial 54S ribosomal protein uL3m MRPL9: chromatin immunoprecipitation-chip, cellular response to heat
- PET54 (YGR222W), Pet54p: chromatin immunoprecipitation-chip, cellular response to heat
- HSV2 (YGR223C), phosphatidylinositol-3,5-bisphosphate binding protein HSV2: chromatin immunoprecipitation-chip, cellular response to heat
- OCA5 (YHL029C), Oca5p: chromatin immunoprecipitation-chip, cellular response to heat
- ECM14 (YHR132C), putative metallocarboxypeptidase: chromatin immunoprecipitation-chip, cellular response to heat
- PTH1 (YHR189W), aminoacyl-tRNA hydrolase: chromatin immunoprecipitation-chip, cellular response to heat
- FAA3 (YIL009W), long-chain fatty acid-CoA ligase FAA3: chromatin immunoprecipitation-chip, cellular response to heat
- YIL082W-A, gag-pol fusion protein: chromatin immunoprecipitation-chip, cellular response to heat
- CAB2 (YIL083C), phosphopantothenate--cysteine ligase CAB2: chromatin immunoprecipitation-chip, cellular response to heat
- COA1 (YIL157C), Coa1p: chromatin immunoprecipitation-chip, cellular response to heat
- MET28 (YIR017C), Met28p: chromatin immunoprecipitation-chip, cellular response to heat
- BBC1 (YJL020C), Bbc1p: chromatin immunoprecipitation-chip, cellular response to heat
- KAR2 (YJL034W), Hsp70 family ATPase KAR2: chromatin immunoprecipitation-chip, cellular response to heat
- YJL218W, acetyltransferase: chromatin immunoprecipitation-chip, cellular response to heat
- LSO1 (YJR005C-A), Lso1p: chromatin immunoprecipitation-chip, cellular response to heat
- RAV1 (YJR033C), Rav1p: chromatin immunoprecipitation-chip, cellular response to heat
- ISY1 (YJR050W), Isy1p: chromatin immunoprecipitation-chip, cellular response to heat
- HIR3 (YJR140C), Hir3p: chromatin immunoprecipitation-chip, cellular response to heat
- PUT3 (YKL015W), Put3p: chromatin immunoprecipitation-chip, cellular response to heat
- YET1 (YKL065C), Yet1p: chromatin immunoprecipitation-chip, cellular response to heat
- SBA1 (YKL117W), Hsp90 cochaperone SBA1: chromatin immunoprecipitation-chip, cellular response to heat
- HYM1 (YKL189W), Hym1p: chromatin immunoprecipitation-chip, cellular response to heat
- SDS22 (YKL193C), type 1 protein phosphatase-activating protein SDS22: chromatin immunoprecipitation-chip, cellular response to heat
- MIA40 (YKL195W), Mia40p: chromatin immunoprecipitation-chip, cellular response to heat
- YKR005C, uncharacterized protein: chromatin immunoprecipitation-chip, cellular response to heat
- YKR018C, uncharacterized protein: chromatin immunoprecipitation-chip, cellular response to heat
- IRS4 (YKR019C), Irs4p: chromatin immunoprecipitation-chip, cellular response to heat
- SMF3 (YLR034C), putative divalent metal ion transporter SMF3: chromatin immunoprecipitation-chip, cellular response to heat
- IES3 (YLR052W), Ies3p: chromatin immunoprecipitation-chip, cellular response to heat
- ERG27 (YLR100W), 3-keto-steroid reductase: chromatin immunoprecipitation-chip, cellular response to heat
- YPS1 (YLR120C), aspartyl protease: chromatin immunoprecipitation-chip, cellular response to heat
- TIS11 (YLR136C), Tis11p: chromatin immunoprecipitation-chip, cellular response to heat
- YLR152C, uncharacterized protein: chromatin immunoprecipitation-chip, cellular response to heat
- CPR6 (YLR216C), peptidylprolyl isomerase CPR6: chromatin immunoprecipitation-chip, cellular response to heat
- ERF2 (YLR246W), palmitoyltransferase ERF2: chromatin immunoprecipitation-chip, cellular response to heat
- EXG1 (YLR300W), glucan 1,3-beta-glucosidase: chromatin immunoprecipitation-chip, cellular response to heat
- NKP2 (YLR315W), Nkp2p: chromatin immunoprecipitation-chip, cellular response to heat
- MRPL39 (YML009C), mitochondrial 54S ribosomal protein bL33m MRPL39: chromatin immunoprecipitation-chip, cellular response to heat
- YMD8 (YML038C), Ymd8p: chromatin immunoprecipitation-chip, cellular response to heat
- RPS1B (YML063W), 40S ribosomal protein eS1 RPS1B: chromatin immunoprecipitation-chip, cellular response to heat
- SHH3 (YMR118C), protein SHH3: chromatin immunoprecipitation-chip, cellular response to heat
- GID8 (YMR135C), glucose-induced degradation complex subunit GID8: chromatin immunoprecipitation-chip, cellular response to heat
- ALD3 (YMR169C), aldehyde dehydrogenase (NAD(+)) ALD3: chromatin immunoprecipitation-chip, cellular response to heat
- SPT21 (YMR179W), Spt21p: chromatin immunoprecipitation-chip, cellular response to heat
- ADD37 (YMR184W), Add37p: chromatin immunoprecipitation-chip, cellular response to heat
- GAS3 (YMR215W), putative 1,3-beta-glucanosyltransferase: chromatin immunoprecipitation-chip, cellular response to heat
- PRE5 (YMR314W), proteasome core particle subunit alpha 6: chromatin immunoprecipitation-chip, cellular response to heat
- YMR317W, uncharacterized protein: chromatin immunoprecipitation-chip, cellular response to heat
- ADH6 (YMR318C), NADP-dependent alcohol dehydrogenase: chromatin immunoprecipitation-chip, cellular response to heat
- POR1 (YNL055C), porin POR1: chromatin immunoprecipitation-chip, cellular response to heat
- MTQ1 (YNL063W), S-adenosylmethionine-dependent methyltransferase: chromatin immunoprecipitation-chip, cellular response to heat
- MLF3 (YNL074C), Mlf3p: chromatin immunoprecipitation-chip, cellular response to heat
- RTT106 (YNL206C), Rtt106p: chromatin immunoprecipitation-chip, cellular response to heat
- NRD1 (YNL251C), Nrd1 complex RNA-binding subunit: chromatin immunoprecipitation-chip, cellular response to heat
- RTC4 (YNL254C), Rtc4p: chromatin immunoprecipitation-chip, cellular response to heat
- PRM1 (YNL279W), pheromone-regulated protein PRM1: chromatin immunoprecipitation-chip, cellular response to heat
- HCH1 (YNL281W), Hch1p: chromatin immunoprecipitation-chip, cellular response to heat
- TOS6 (YNL300W), Tos6p: chromatin immunoprecipitation-chip, cellular response to heat
- PEX6 (YNL329C), AAA family ATPase peroxin 6: chromatin immunoprecipitation-chip, cellular response to heat
- ALG12 (YNR030W), dolichyl-P-Man:Man(7)GlcNAc(2)-PP-dolichol alpha-1,6-mannosyltransferase: chromatin immunoprecipitation-chip, cellular response to heat
- RPB11 (YOL005C), DNA-directed RNA polymerase II core subunit RPB11: chromatin immunoprecipitation-chip, cellular response to heat
- IZH4 (YOL101C), Izh4p: chromatin immunoprecipitation-chip, cellular response to heat
- MSB4 (YOL112W), Rab GTPase-activating protein MSB4: chromatin immunoprecipitation-chip, cellular response to heat
- RRP40 (YOL142W), exosome non-catalytic core subunit RRP40: chromatin immunoprecipitation-chip, cellular response to heat
- ENB1 (YOL158C), Enb1p: chromatin immunoprecipitation-chip, cellular response to heat
- SGT2 (YOR007C), Sgt2p: chromatin immunoprecipitation-chip, cellular response to heat
- SLG1 (YOR008C), Slg1p: chromatin immunoprecipitation-chip, cellular response to heat
- HSP10 (YOR020C), Hsp10p: chromatin immunoprecipitation-chip, cellular response to heat
- HST3 (YOR025W), NAD-dependent histone deacetylase HST3: chromatin immunoprecipitation-chip, cellular response to heat
- RSB1 (YOR049C), phospholipid-translocating ATPase RSB1: chromatin immunoprecipitation-chip, cellular response to heat
- RPS7A (YOR096W), 40S ribosomal protein eS7 RPS7A: chromatin immunoprecipitation-chip, cellular response to heat
- YOR097C, uncharacterized protein: chromatin immunoprecipitation-chip, cellular response to heat
- VAM3 (YOR106W), SNAP receptor VAM3: chromatin immunoprecipitation-chip, cellular response to heat
- LSC1 (YOR142W), succinate--CoA ligase (GDP-forming) subunit alpha: chromatin immunoprecipitation-chip, cellular response to heat
- SAS5 (YOR213C), Sas5p: chromatin immunoprecipitation-chip, cellular response to heat
- DSC3 (YOR223W), Dsc3p: chromatin immunoprecipitation-chip, cellular response to heat
- ISU2 (YOR226C), putative iron-binding protein ISU2: chromatin immunoprecipitation-chip, cellular response to heat
- RPN8 (YOR261C), proteasome regulatory particle lid subunit RPN8: chromatin immunoprecipitation-chip, cellular response to heat
- MBF1 (YOR298C-A), multiprotein-bridging factor 1: chromatin immunoprecipitation-chip, cellular response to heat
- VMA4 (YOR332W), H(+)-transporting V1 sector ATPase subunit E: chromatin immunoprecipitation-chip, cellular response to heat
- DPC25 (YPL107W), Dpc25p: chromatin immunoprecipitation-chip, cellular response to heat
- BEM3 (YPL115C), GTPase-activating protein BEM3: chromatin immunoprecipitation-chip, cellular response to heat
- RPL36B (YPL249C-A), 60S ribosomal protein eL36 RPL36B: chromatin immunoprecipitation-chip, cellular response to heat
- TKL1 (YPR074C), transketolase TKL1: chromatin immunoprecipitation-chip, cellular response to heat
- MRPL51 (YPR100W), mitochondrial 54S ribosomal protein mL43 MRPL51: chromatin immunoprecipitation-chip, cellular response to heat

Regulator: MED6
Regulator gene: YHR058C, mediator complex subunit MED6
